EC 2.4.1.114: 2-coumarate O-beta-glucosyltransferase

Reaction catalysed:
- trans-2-coumarate + UDP-alpha-D-glucose = trans-beta-D-glucosyl-2-hydroxycinnamate + UDP + H(+)
Comments:
- Coumarinate (cis-2-hydroxycinnamate) does not act as acceptor.
Class: Transferases (EC 2.-.-.-) > Glycosyltransferases (EC 2.4.-.-) > Hexosyltransferases (EC 2.4.1.-)
Rhea reactions: trans-2-coumarate + UDP-alpha-D-glucose = trans-beta-D-glucosyl-2-hydroxycinnamate + UDP + H(+) (RHEA:10236)
